Pathway figure: Progress of Crude Oil Gasification Technology Assisted by Microorganisms in Reservoirs
Paper: Progress of Crude Oil Gasification Technology Assisted by Microorganisms in Reservoirs. Shumin Ni, et al. Microorganisms. 2024 Apr;12(4). PMC11051786, F6
Possible Homo sapiens genes, matched automatically to the figure's text: ATP8A2, WDTC1, SIRPA, AGXT, GFER, PMCH, MTR, GPER1, MERTK

Caption: (a) Terminal metabolism process of crude oil gasification; (b) overview of the main methanogenic metabolic pathways
